A lipid-related gene of Macaca mulatta (LIPID MAPS Proteome Database).

KEGG pathways: Ether lipid metabolism; Metabolic pathways
GO function: 1-alkyl-2-acetylglycerophosphocholine esterase activity (IEA); calcium-independent phospholipase A2 activity (IEA); phospholipid binding (IEA)
GO process: lipid catabolic process (IEA); lipid oxidation (IEA); low-density lipoprotein particle remodeling (IEA); plasma lipoprotein particle oxidation (IEA); positive regulation of monocyte chemotaxis (IEA)
GO component: low-density lipoprotein particle (IEA)
Domains: Alpha/Beta hydrolase fold; Platelet-activating factor acetylhydrolase; Platelet-activating factor acetylhydrolase, eucaryote

The entry described above is PLA2G7, phospholipase A2, group VII (platelet-activating factor acetylhydrolase, plasma) (Macaca mulatta).